Proposed biosynthetic pathway for L-canavanine (32)
Heteroatom–Heteroatom Bond Formation in Natural Product Biosynthesis. Abraham J. Waldman, et al. Chem Rev. ;117(8):5784-5863. PMC5534343, S4
